Fatigue
Organism: Homo sapiens
Source: DisGeNet, disease

Members (4):
EPO, IFNA2, TGFBR2, TNFRSF10A